(7S,11S,16S)-7-hydroxy-ent-kauran-11,16-epoxy-19-oate (cpd47142) in ModelSEED biochemistry

formula C20H29O4, charge -1, mass 333.447; SMILES CC12C[C@]34C[C@H]1C(C[C@H]3[C@]1(C)CCC[C@@](C)(C(=O)[O-])[C@H]1C[C@@H]4O)O2; InChIKey DCXZKPKWMUBGPY-MSVTWBMYSA-M

MetaCyc CPD-23575

Formed in:
- O2 + 2-Oxoglutarate + (11S,16S)-ent-kauran-11,16-epoxy-19-oate => CO2 + Succinate + (7S,11S,16S)-7-hydroxy-ent-kauran-11,16-epoxy-19-oate (rxn59701)
Consumed in:
- NAD + (7S,11S,16S)-7-hydroxy-ent-kauran-11,16-epoxy-19-oate <=> NADH + H+ + (11S,16S)-7-oxo-ent-kauran-11,16-epoxy-19-oate (rxn58415)